A KEGG ortholog group

[Functional classification]
  KEGG Orthology (KO) > Brite Hierarchies > Protein families: signaling and cellular processes > Transporters
  Transporters > Other transporters > Others

This ortholog is ferrous iron transport protein C.
KEGG ortholog K07490
Symbol: feoC

[Genes in model organisms]
  Escherichia coli K-12 MG1655: feoC
  Pseudomonas aeruginosa PAO1: PA4357

[References]
  Kammler M et al. Characterization of the ferrous iron uptake system of Escherichia coli. J Bacteriol 175:6212-9 (1993) PMID:8407793
  Cartron ML et al. Feo--transport of ferrous iron into bacteria. Biometals 19:143-57 (2006) doi:10.1007/s10534-006-0003-2
